ModelSEED biochemistry: reactions without an EC number (Primary Database) (part 23 of 108)

21104 reactions.

ACP + N-3-fumaramoyl-(S)-2,3-diaminopropanoyl-adenylate <=> AMP + H+
  unnamed reaction, rxn41350; MetaCyc RXN-16987; not balanced as written (MI:C:-18/H:-31/N:-5/O:-10/P:-1/R:-1/S:-1|CI:2)
NADPH + O2 + H+ + 4-Coumaroyl-CoA => H2O + NADP + Caffeoyl-CoA
  unnamed reaction, rxn41351; MetaCyc RXN-18366
ACP + (D-alanyl)adenylate <=> AMP + H+ + D-Ala-DltC
  unnamed reaction, rxn41352; MetaCyc RXN-18012; not balanced as written (MI:C:3/H:4/N:1/O:1/R:1|CI:2)
CDP-1L-myo-inositol + 1-2-Dialkylglycerols <=> CMP + H+ + Dialkylglycerophosphoinositols
  unnamed reaction, rxn41353; MetaCyc RXN-16260
O2 + 5,10-dihydrophenazine => H2O2 + 9,10-diazaanthracene
  unnamed reaction, rxn41356; MetaCyc RXN-17696; Rhea 49964, 49965, 49966, 49967
(-)-cyclopenin <=> H+ + 2,3-dihydroxy-4-phenylquinoline + methyl isocyanate
  unnamed reaction, rxn41357; MetaCyc RXN-16978
H+ + 3-hexaprenyl-4-amino-5-methoxybenzoate => CO2 + 2-hexaprenyl-6-methoxyaminobenzene
  3-hexaprenyl-4-amino-5-methoxybenzoate decarboxylase, rxn41359; MetaCyc RXN-14294
H+ + Methanol + 10-carboxy-13-deoxydaunorubicin => H2O + 4-O-methylrhodomycin D
  unnamed reaction, rxn41360; MetaCyc RXN-14861
H2O2 + 6 H+ + 2 [FeO(OH)] monomer => 4 H2O + O2 + 2 Fe+2
  unnamed reaction, rxn41362; MetaCyc RXN-15292; Rhea 12496, 12497, 12498, 12499
CPD3DJ-82 + L-1-phosphatidyl-inositols <=> 1,2-Diacyl-sn-glycerol + Inositolphosphoryl-Ceramides
  unnamed reaction, rxn41363; MetaCyc RXN-7795
hn + a thymine-thymine (6-4) photoproduct in DNA <=> thymidylyl-(3'-5')-thymidylate (in DNA)
  unnamed reaction, rxn41365; MetaCyc RXN-19239
3 O2 + Lupeol + 3 Reduced flavin <=> 4 H2O + 4 H+ + Betulinic acid + 3 Flavin
  unnamed reaction, rxn41367; MetaCyc RXN-13507
3,4,3',4'-tetradehydroisozeaxanthin + Donor-H2 <=> Acceptor + 4'-hydroxyechinenone
  unnamed reaction, rxn41370; MetaCyc RXN-16409; not balanced as written (CPDFORMERROR)
2 H2O + dATP => 2 Phosphate + 2 H+ + dAMP
  unnamed reaction, rxn41371; dG'0 -13.7 +/- 1.5 kcal/mol (dGPredictor); MetaCyc RXN-14195; Rhea 64924, 64925, 64926, 64927
H2O + ginsenoside Rb2 <=> L-Arabinose + ginsenoside Rd
  unnamed reaction, rxn41372; dG'0 -2.0 +/- 0.5 kcal/mol (eQuilibrator); MetaCyc RXN-14595
H2O + NAD + 2E-phytenal => NADH + 2 H+ + (E)-3,7,11,15-tetramethylhexadec-2-enoic acid
  unnamed reaction, rxn41373; dG'0 -8.6 +/- 0.4 kcal/mol (eQuilibrator); MetaCyc RXN66-479
ATP + L-Cysteine + PchE <=> PPi + AMP
  unnamed reaction, rxn41374; MetaCyc RXN-19465; not balanced as written (MI:C:-17/H:-32/N:-4/O:-9/P:-1/R:-2/S:-2|CI:-1)
M1 => H2O + (3-(4-((2-oxa-6-azaspiro[3.3]heptan-6-yl)methyl)phenoxy)azetidin-1-yl)(5-(4-methoxyphenyl)-1,3,4-oxadiazol-2-yl)methanone
  unnamed reaction, rxn41378; MetaCyc RXN-18936; Rhea 15825, 15826, 15827, 15828
O2 + Coniferol + Reduced flavin <=> H2O + Flavin
  unnamed reaction, rxn41380; MetaCyc RXN-1144; not balanced as written (MI:C:-10/H:-13/O:-4|CI:-1)
Pelargonidin 3-glucoside + 1-Feruloyl-D-glucose => H+ + Ferulate + Pelargonidin 3,7-di-O-beta-D-glucoside
  pelargonidin 3-O-glucoside 7-O-glucosyltransferase, rxn41384; dG'0 -20.9 +/- 0.6 kcal/mol (eQuilibrator); MetaCyc RXN-14447
NADPH + O2 + H+ + andiconin => H2O + NADP + andilesin D
  unnamed reaction, rxn41386; MetaCyc RXN-16087
H2O + Daidzin <=> D-Glucose + H+ + Daidzein
  unnamed reaction, rxn41390; MetaCyc RXN-3591
Acceptor + indole-3-glycolate <=> Donor-H2 + indole-3-glyoxylate
  unnamed reaction, rxn41397; MetaCyc RXN-5441; not balanced as written (CPDFORMERROR)
O2 + S-Sulfanylglutathione => H+ + GSSO2-
  S-sulfanylglutathione:oxygen oxidoreductase, rxn41399; MetaCyc FESGSHTHIO-RXN; Rhea 13061, 13062, 13063, 13064
H2O + GSSO2- => GSH + Sulfite
  unnamed reaction, rxn41401; MetaCyc RXN-16574; Rhea 28655, 28656, 28657, 28658
O2 + Reduced flavin + 14-alpha-methylsteroids <=> H2O + H+ + Flavin + 14a-Hydroxymethylsteroids
  unnamed reaction, rxn41406; MetaCyc RXN-19828
18-hydroxylinoleoyl-CoA + tri-acyl estolide <=> CoA + estolide
  unnamed reaction, rxn41407; dG'0 -1.3 +/- 0.6 kcal/mol (eQuilibrator); MetaCyc RXN-16120
H2O + Acceptor + (+)-6-hydroxypinoresinol <=> Donor-H2 + 2-methoxyhydroquinone + 4-(4-hydroxy-3-methoxyphenyl)-tetrahydro-3H-furo[3,4-c]furan-1-one
  unnamed reaction, rxn41410; MetaCyc RXN-19410; not balanced as written (CPDFORMERROR)
Acyl-[acyl-carrier protein] + L-alanyl-SfmA + glycyl-SfmB <=> 2 H+ + 2 ACP + Acyl-alanylglycinyl-SfmB
  unnamed reaction, rxn41412; MetaCyc RXN-16713; not balanced as written (MI:C:6/H:13/N:1/O:6/P:1/R:-1|CI:-4)
Donor-H2 + 2'-hydroxypyridoxine <=> H2O + Pyridoxol + Acceptor
  2'-hydroxypyridoxol hydratase, rxn41415; MetaCyc RXN-14507; not balanced as written (CPDFORMERROR)
H+ + N-[(3R)-8-[(2E)-but-2-enoyl]-6-(5,6-dihydropyridin-2-yl)-2-oxo-4,8-dihydro-3H-1,5-oxathiocin-3-yl]acetamide => coelimycin P1
  unnamed reaction, rxn41420; MetaCyc RXN-18629
O2 + (1R)-1,2,10,10a-tetrahydrophenazine-1-carboxylate => H2O2 + Phenazine-1,6-dicarboxylate
  unnamed reaction, rxn41421; MetaCyc RXN-17687; Rhea 49900, 49901, 49902, 49903
19 NADPH + Acetyl-CoA + 37 H+ + 15 Malonyl-CoA => 8 H2O + 19 NADP + 19 CoA + 18 CO2 + decarboxy-dehydroxy-demycosaminyl-nystatin
  unnamed reaction, rxn41422; MetaCyc RXN-16253; not balanced as written (MI:C:75/H:105/N:21/O:57/P:9/S:3|CI:-15)
O2 + Gibberellin A12 + Reduced flavin <=> H2O + H+ + Flavin + 16alpha, 17-epoxy GA12
  unnamed reaction, rxn41423; MetaCyc RXN-11387
H2O + 7-methyl-GTP => PPi + 2 H+ + 7-Methylguanosine 5'-phosphate
  unnamed reaction, rxn41424; dG'0 -10.7 +/- 1.8 kcal/mol (dGPredictor); MetaCyc RXN0-7079; Rhea 58744, 58745, 58746, 58747
S-Adenosyl-L-methionine + Myricetin <=> S-Adenosyl-homocysteine + H+ + 3-O-methylmyricetin
  unnamed reaction, rxn41426; MetaCyc RXN-13912
NADP + deoxymupirocin F <=> NADPH + H+ + deoxymupirocin C
  unnamed reaction, rxn41431; dG'0 -3.5 +/- 0.6 kcal/mol (eQuilibrator); MetaCyc RXN-19870
(nothing) => IAA-Asp
  unnamed reaction, rxn41433; MetaCyc RXN-3184; not balanced as written (MI:C:-14/H:-12/N:-2/O:-5|CI:2)
UDP-xylose + Mannosyl5-N-acetyl-glucosamine2-R <=> UDP + H+ + Man5-GlcNAc3-Xyl-Proteins
  unnamed reaction, rxn41434; MetaCyc RXN-19005
S-Adenosyl-L-methionine + Quercetin <=> S-Adenosyl-homocysteine + 2 H+ + Rhamnetin
  unnamed reaction, rxn41435; MetaCyc RXN-13906
S-Adenosyl-L-methionine + 3',4'-dimethylmyricetin <=> S-Adenosyl-homocysteine + H+ + 3',4',5'-trimethylmyricetin
  3',4'-dimethylmyricetin 5'-O-methyltransferase, rxn41437; MetaCyc RXN-13915
O2 + 2 H+ + m-Xylene + 2 Reduced-ferredoxins <=> H2O + 3-methylbenzylalcohol + 2 Oxidized-ferredoxins
  unnamed reaction, rxn41439; MetaCyc RXN-8578
3 O2 + 4 3-hydroxy-4-methyl-anthranilate pentapeptide lactone => 6 H2O + 2 Dactinomycin
  unnamed reaction, rxn41441; MetaCyc RXN-17067
cis-trans-iridodial => (+)-cis,trans-nepetalactol
  unnamed reaction, rxn41443; MetaCyc RXN-19642
2-Oxopropanal + Protein-L-lysine <=> H+ + Protein-Lysine-Aminocarbinol
  unnamed reaction, rxn41444; MetaCyc RXN-17631
NADPH + O2 + Tetracenomycin A2 => H2O + NADP + 4-hydroxytetracenomycin A2
  unnamed reaction, rxn41446; MetaCyc RXN-18104
GDP-beta-L-fucose + beta-Gal-13-beta-Gal-R <=> GDP + H+ + Type-5-H-Antigen
  unnamed reaction, rxn41447; MetaCyc RXN-18239
2 O2 + 2 Reduced flavin + terpendole B <=> 2 H2O + 2 H+ + 2 Flavin + terpendole I
  unnamed reaction, rxn41449; MetaCyc RXN-15958
ATP + CoA + Donor-H2 + 2-(glutathion-S-yl)-2-methylbut-3-enoate <=> ADP + Phosphate + GSH + Acceptor + 2-methyl-3-butenoyl-CoA
  unnamed reaction, rxn41450; MetaCyc RXN-17595; not balanced as written (CPDFORMERROR)
O2 + Isopentenyl-AMP + Reduced flavin <=> H2O + H+ + Flavin + trans-Zeatin riboside monophosphate
  unnamed reaction, rxn41453; MetaCyc RXN-4308
2-chloro-2-(2-chloro-5-oxofuran-2-yl)acetate => H+ + 2,3-dichloro-cis,cis-muconate
  unnamed reaction, rxn41454; MetaCyc RXN-9886
beta-Glucogallin + Pentagalloyl-beta-D-glucose <=> D-Glucose + 2-O-digalloyl-1,3,4,6-tetra-O-beta-D-galloylglucose
  unnamed reaction, rxn41457; dG'0 4.4 +/- 0.6 kcal/mol (eQuilibrator); MetaCyc RXN-8723
EIF5A-LYSINE + N-4-aminobutylidene-enzyme-lysine <=> BCCP-monomers + N-4-aminobutylidene-eIF5A-lysine
  unnamed reaction, rxn41461; MetaCyc RXN-13416
NAD + (3R)-hydroxy, 6-trans-tridecenoyl-CoA <=> NADH + H+ + 6-trans-3-oxo-tridecenoyl-CoA
  unnamed reaction, rxn41463; dG'0 6.4 +/- 0.3 kcal/mol (eQuilibrator); MetaCyc RXN-14787
ATP + Ecdysone <=> ADP + H+ + ecdysone 22-phosphate
  unnamed reaction, rxn41465; dG'0 -1.7 +/- 0.4 kcal/mol (eQuilibrator); MetaCyc RXN-14755; Rhea 67972, 67973, 67974, 67975
Protein-Histidines + CPD-20918 <=> H+ + 2 RH + Methionine-synthase-cob-II-alamins
  unnamed reaction, rxn41469; MetaCyc RXN-19363
3 NADPH + O2 + Acetyl-CoA + 8 H+ + 5 Malonyl-CoA => 4 H2O + 3 NADP + 6 CoA + 6 CO2 + 1,8-Dihydroxy-3-methylnaphthalene
  unnamed reaction, rxn41470; MetaCyc RXN-10796
NAD + (2S,3R)-2,3-dihydroxy-4-(phosphonooxy)butanoate <=> NADH + H+ + (2S)-2-hydroxy-3-oxo-4-(phosphonatooxy)butanoate
  unnamed reaction, rxn41472; dG'0 6.4 +/- 0.3 kcal/mol (eQuilibrator); MetaCyc RXN-18599; Rhea 52400, 52401, 52402, 52403
2 NADPH + 2 H+ + methyl-1,4-benzoquinone <=> 2 NADP + methyl-1,4-benzoquinol
  unnamed reaction, rxn41474; MetaCyc RXN0-5387
C55-P-GlcNAc + Gro-P-n-Gro-P-Glc2-DAG <=> H+ + di-trans,poly-cis-Undecaprenyl phosphate
  unnamed reaction, rxn41477; MetaCyc RXN-18038; not balanced as written (MI:C:-34/H:-56/N:-1/O:-35/P:-3/R:-3|CI:3)
H2O + Beta-Aspartyl-Peptides <=> L-Aspartate + N-Terminal amino acid
  unnamed reaction, rxn41478; MetaCyc 3.4.19.5-RXN
S-Adenosyl-L-methionine + tRNAPhe-Containing-isowyosine-37 <=> S-Adenosyl-homocysteine + H+ + tRNAPhe-Containing-methylwyosine-37
  unnamed reaction, rxn41479; MetaCyc RXN-14527
H2O + 3,6-anhydro-alpha-L-galactopyranosyl-(1->3)-D-galactose <=> Galactose + 3,6-anhydro-alpha-L-galactopyranose
  3,6-anhydro-alpha-L-galactosidase, rxn41483; dG'0 -1.6 +/- 0.6 kcal/mol (eQuilibrator); MetaCyc RXN-12426
S-Adenosyl-L-methionine + dTDP-3-amino-2,3,6-trideoxy-D-threo-hexopyranos-4-ulose <=> S-Adenosyl-homocysteine + H+ + dTDP-3-N-methylamino-4-oxo-2,3,6-trideoxy-alpha-D-glucose
  dTDP-3-amino-4-oxo-2,3,6-trideoxy-alpha-D-glucose methyltransferase, rxn41486; MetaCyc RXN-13657
S-Adenosyl-L-methionine + 6-hydroxy-7,10-diketo-pre-bikaverin <=> S-Adenosyl-homocysteine + 6-hydroxy-7,10-diketo-3-O-methyl-pre-bikaverin
  unnamed reaction, rxn41488; MetaCyc RXN-16887
2 indole-3-carbinol <=> H2O + Formaldehyde + 3,3'-diindolylmethane
  unnamed reaction, rxn41489; dG'0 -3.5 +/- 0.5 kcal/mol (eQuilibrator); MetaCyc RXNQT-4353
NifEN-M-cluster + NifDK <=> NifEN + NifDK-M-cluster
  unnamed reaction, rxn41490; MetaCyc RXN-17060; not balanced as written (CI:-4)
Dehydroalanine <=> 2-iminopropanoate
  unnamed reaction, rxn41492; dG'0 0.0 +/- 0.0 kcal/mol (eQuilibrator); MetaCyc RXN-15124; Rhea 40667, 40668, 40669, 40670
H2O + (2E,7Z)-hexadecenoyl-CoA <=> (S)-3-hydroxy-(7Z)-hexadecenoyl-CoA
  unnamed reaction, rxn41493; dG'0 -0.6 +/- 0.4 kcal/mol (eQuilibrator); MetaCyc RXN-17780; Rhea 47436, 47437, 47438, 47439
NADPH + O2 + H+ + Quercetin => H2O + NADP + 3,3',4',5,7,8-Hexahydroxyflavone
  quercetin 8-hydroxylase, rxn41496; MetaCyc RXN-15522
Squalene 2,3-oxide => Isoarborinol
  unnamed reaction, rxn41497; MetaCyc RXN-14392
DMAPP + alpha-acetyl-gamma-(beta-indolyl)methyltetramate => PPi + beta-Cyclopiazonate
  cAATRP prenyltransferase, rxn41499; MetaCyc RXN-15812; Rhea 10384, 10385, 10386, 10387
H+ + 2,3,6-Trichlorohydroquinone => GSH + 2,3,5-trichloro-6-(glutathion-S-yl)-hydroquinone
  unnamed reaction, rxn41502; MetaCyc RXN-18406; not balanced as written (MI:C:-20/H:-29/N:-6/O:-12/S:-2|CI:3)
O2 + 2 H+ + 1-(9Z,12Z-octadecadienoyl)-2-(9Z,12Z,15Z-octadecatrienoyl)-sn-glycero-3-phosphocholine + 2 FERROCYTOCHROME-B5 <=> 2 H2O + 1,2-(9Z,12Z,15Z-octadecatrienoyl)-sn-glycero-3-phosphocholine + 2 FERRICYTOCHROME-B5
  unnamed reaction, rxn41503; MetaCyc RXN-8325
O2 + FMNH2 + ethylenediaminetriacetate => H2O + Glyoxalate + FMN + ethylenediamine-N,N'-diacetate
  unnamed reaction, rxn41505; MetaCyc RXN-17508; Rhea 49764, 49765, 49766, 49767
(S)-3-hydroxy-(5Z)-dodecenoyl-CoA <=> H2O + (2E,5Z)-dodecenoyl-CoA
  unnamed reaction, rxn41507; dG'0 0.6 +/- 0.4 kcal/mol (eQuilibrator); MetaCyc RXN-17797
H2O + L-alanyl-AMB-L-alanyl-AmbE <=> H+ + ACP + L-alanyl-(2S,3E)-amino-4-methoxy-but-3-enoyl-L-alanine
  unnamed reaction, rxn41509; MetaCyc RXN-18809; not balanced as written (MI:C:-3/H:-4/N:-1/O:-1/R:-1|CI:-2)
O2 + 2 Menadiol => 2 H2O + 2 Menadione
  unnamed reaction, rxn41510; MetaCyc RXN0-3441
Reduced-Flavoproteins + 2 [corrinoid adenosyltranferase]-cob(II)inamide <=> 3 H+ + Oxidized-Flavoproteins + 2 [corrinoid adenosyltranferase]-cob(I)inamide
  unnamed reaction, rxn41511; MetaCyc RXN-19338
UTP + Deoxyguanosine <=> UDP + H+ + dGMP
  unnamed reaction, rxn41512; dG'0 -1.0 +/- 0.7 kcal/mol (eQuilibrator); MetaCyc RXN-14098
Acetyl-CoA + 3-amino-4-hydroxybenzaldehyde => CoA + 3-acetylamino-4-hydroxybenzaldehyde
  unnamed reaction, rxn41514; dG'0 -7.6 +/- 0.8 kcal/mol (eQuilibrator); MetaCyc RXN-13871; Rhea 14241, 14242, 14243, 14244
O2 + 2 H+ + 1,2-(9Z,12Z-octadecadienoyl)-sn-glycero-3-phosphocholine + 2 FERROCYTOCHROME-B5 <=> 2 H2O + 1-(9Z,12Z-octadecadienoyl)-2-(9Z,12Z,15Z-octadecatrienoyl)-sn-glycero-3-phosphocholine + 2 FERRICYTOCHROME-B5
  unnamed reaction, rxn41517; MetaCyc RXN-8329
O2 + 2-Oxoglutarate + H+ + Cl- + hapalindole U => H2O + CO2 + Succinate + hapalindole G
  unnamed reaction, rxn41519; MetaCyc RXN-19285; Rhea 57356, 57357, 57358, 57359
2 NADP + 2S-3R-Flavan-3-ols <=> 2 NADPH + 2 H+ + 3-OH-Anthocyanidins
  unnamed reaction, rxn41520; MetaCyc RXN-17716
GTP + arbekacin <=> GDP + H+ + arbekacin 2''-phosphate
  unnamed reaction, rxn41523; dG'0 4.4 +/- 0.6 kcal/mol (eQuilibrator); MetaCyc RXN-16734
O2 + 2 H+ + 2 Reduced-ferredoxins + 2-hydroxyspheroidene <=> H2O + 2 Oxidized-ferredoxins + 2,2-dihydroxyspheroidene
  unnamed reaction, rxn41524; MetaCyc RXN-15624
H2O + Acceptor + 2-oxo-4-hexenoate <=> 2-oxo-4-hydroxyhexanoate + Donor-H2
  unnamed reaction, rxn41525; MetaCyc RXN-8842; not balanced as written (CPDFORMERROR)
3 H+ + 5-Phospho-terminated-DNAs + DNA-Ligase-L-lysine-adenylate <=> BCCP-monomers + A-5-prime-PP-5-prime-DNA
  unnamed reaction, rxn41528; MetaCyc RXN-17918
Co-chaperone-SP-2Fe2S-Complex + FeS-Cluster-Chaperones-ATP <=> (nothing)
  unnamed reaction, rxn41530; MetaCyc RXN-14389; not balanced as written (CPDFORMERROR)
indol + Dehydroalanine => L-Tryptophan
  unnamed reaction, rxn41531; MetaCyc RXN-15578; Rhea 42976, 42977, 42978, 42979
6,7-dihydroxy-3-isocyanochromen-2-one => H+ + (2E)-3-(3,4-dioxocyclohexa-1,5-dien-1-yl)-2-isocyanoprop-2-enoate
  unnamed reaction, rxn41532; MetaCyc RXN-19270
O2 + Reduced flavin + Paspaline <=> H2O + H+ + Flavin + Terpendole E
  paspaline, NADPH:oxygen oxidoreductase, rxn41533; MetaCyc RXN-15735
2 (1R,6S)-6-Amino-5-oxocyclohex-2-ene-1-carboxylate <=> H2O + H+ + (1R,5aS,6R)-4a-hydroxy-1,4,4a,5,5a,6,9,10a-octahydrophenazine-1,6-dicarboxylate
  unnamed reaction, rxn41537; MetaCyc RXN-17683
UDPglucuronate + Cytosine <=> UDP + H+ + cytosyl-beta-D-glucuronate
  unnamed reaction, rxn41538; dG'0 0.7 +/- 0.7 kcal/mol (eQuilibrator); MetaCyc RXN-15927
ATP + 3-hydroxy-L-homotyrosine + CPD-17743 <=> ADP + Phosphate + H+ + CPD-17744
  unnamed reaction, rxn41539; MetaCyc RXN-16503
O2 + 2 H+ + Androstenedione + 2 Reduced-ferredoxins <=> H2O + 2 Oxidized-ferredoxins + 1alpha-hydroxyandrost-4-ene-3,17-dione
  unnamed reaction, rxn41542; MetaCyc RXN-17521
H2O + Globin-Fragments <=> 2 Large-peptides
  falcipain, rxn41543; MetaCyc RXN-11197; not balanced as written (CPDFORMERROR)
O2 + m-Cresol + Reduced flavin <=> H2O + H+ + 3-Hydroxybenzyl alcohol + Flavin
  unnamed reaction, rxn41544; MetaCyc RXN-15470
H2O + S-(+)-3,6,8-trimethylallantoin <=> H+ + 1,6,8-trimethylallantoate
  unnamed reaction, rxn41548; MetaCyc RXN-17331
Glycerol + L-1-PHOSPHATIDYL-ETHANOLAMINE <=> Aminoethanol
  unnamed reaction, rxn41549; MetaCyc RXN0-7272; not balanced as written (MI:C:-8/H:-12/O:-10/P:-1/R:-2|CI:1)
NADPH + O2 + O-aminobenzaldehyde => H2O + NADP + Anthranilate
  unnamed reaction, rxn41550; MetaCyc RXN-15191
NADP + (2R,3S)-2-octyl-3-hydroxydodecanoate <=> NADPH + H+ + (2R)-2-octyl-3-oxododecanoate
  unnamed reaction, rxn41552; dG'0 6.4 +/- 0.3 kcal/mol (eQuilibrator); MetaCyc RXN-18569
S-Adenosyl-L-methionine + 1-demethyltoxoflavin <=> S-Adenosyl-homocysteine + Toxoflavine
  unnamed reaction, rxn41553; MetaCyc RXN-19529; Rhea 56852, 56853, 56854, 56855
NAD + 12-alpha-hydroxy-3 oxochol-4-enoate <=> NADH + H+ + 12alpha-Hydroxy-3-oxochola-4,6-dienoate
  unnamed reaction, rxn41554; MetaCyc RXN-19429
O2 + 3beta,5beta-Ketodiol + Reduced flavin <=> H2O + H+ + Flavin + 2,22-Dideoxyecdysone
  unnamed reaction, rxn41555; MetaCyc RXN-14677
O2 + 2 H+ + NADH-P-OR-NOP + preaspyridone A <=> H2O + NAD-P-OR-NOP + 14-hydroxypreaspyridone A
  preaspyridone A hydroxylase, rxn41557; MetaCyc RXN-15922
S-Adenosyl-L-methionine + (2R,3aS,5aR,5bS,9S,13S,14R,16aS,16bR)-9-ethyl-13-hydroxy-14-methyl-2-{[(3R,4R,5R,6S)-3,4,5-trihydroxy-6-methyloxan-2-yl]oxy}-1H,2H,3H,3aH,5aH,5bH,6H,7H,9H,10H,11H,12H,13H,14H,15H,16aH,16bH-as-indaceno[3,2-d]oxacyclododecane-7,15-dione <=> S-Adenosyl-homocysteine + H+ + (2R,3aS,5aR,5bS,9S,13S,14R,16aS,16bR)-2- {[(3R,4R,5R,6S)-4,5-dihydroxy-3-methoxy-6-methyloxan-2-yl]oxy}-9-ethyl-13-hydroxy-14-methyl-1H,2H,3H,3aH,5aH,5bH,6H,7H,9H,10H,11H,12H,13H,14H,15H,16aH,16bH-as-indaceno[3,2-d]oxacyclododecane-7,15-dione
  spinosyn 2'-O-methyltransferase, rxn41561; MetaCyc RXN-13631
D-Glucose + 2-acetonyl-7-hydroxy-5-methylchromone <=> H2O + Aloesin
  unnamed reaction, rxn41563; dG'0 -9.3 +/- 0.5 kcal/mol (eQuilibrator); MetaCyc RXN-10732
Phosphate + Phosphoenolpyruvate + H+ => PPi + Pyruvate
  unnamed reaction, rxn41564; dG'0 -8.8 +/- 0.1 kcal/mol (eQuilibrator); MetaCyc RXN-17394
Ubiquinones + DSBBPROT-MONOMER <=> Ubiquinols + MONOMER0-4142
  unnamed reaction, rxn41568; MetaCyc RXN-18549
O2 + Donor-H2 + 4-hydroxy-beta,beta-carotene <=> H2O + Acceptor + 4,4-dihydroxy-beta,beta-carotene
  unnamed reaction, rxn41570; MetaCyc RXN-18957, RXN-18961; not balanced as written (CPDFORMERROR)
ADP + H+ => ATP + L-Ascorbate
  ascorbate phosphorylation, rxn41572; MetaCyc ASCORBATE-PHOSPHORYLATION-RXN; not balanced as written (MI:C:-6/H:-6/O:-9/P:-1|CI:3)
H2O + MUTATED-TRNA <=> Nucleoside-Monophosphates
  unnamed reaction, rxn41576; MetaCyc RXN0-6525; not balanced as written (CPDFORMERROR)
H+ + 10-carboxy-3-deoxycarminomycin => CO2 + 13-Deoxycarminomycin
  10-carboxy-3-deoxycarminomycin decarboxylase, rxn41577; MetaCyc RXN-14827
propanamide <=> H2O + propionitrile
  unnamed reaction, rxn41578; MetaCyc RXN-14725
UDP-glucose + (+)-sesaminol 2-O-beta-D-gentiobioside <=> UDP + H+ + (+)-sesaminol 2-O-beta-D-gentiotrioside
  unnamed reaction, rxn41579; dG'0 -3.0 +/- 0.6 kcal/mol (eQuilibrator); MetaCyc RXN-13821
NADPH + H+ + (2E,11Z,14Z)-icosa-2,11,14-trienoyl-CoA => NADP + (11Z,14Z)-Icosadienoyl-CoA
  unnamed reaction, rxn41583; dG'0 -15.5 +/- 0.4 kcal/mol (eQuilibrator); MetaCyc RXN-16097; Rhea 39307, 39308, 39309, 39310
O2 + Testosterone + Reduced flavin <=> H2O + Flavin
  unnamed reaction, rxn41586; MetaCyc RXN66-347; not balanced as written (MI:C:-19/H:-29/O:-3|CI:-1)
O2 + 2-Oxoglutarate + 3,7,4'-Tri-O-methylquercetin => CO2 + Succinate + H+ + Oxyayanin B
  unnamed reaction, rxn41587; MetaCyc RXN-13844
1,3-Bisphospho-D-glycerate + Protein-Histidines <=> 2 H+ + 3-Phosphoglycerate + PTSH-PHOSPHORYLATED
  unnamed reaction, rxn41589; MetaCyc RXN-17274
ATP + L-2,4-Diaminobutyrate + N1-citryl-N3-dec-2-enoyl-N3-hydroxy-1,3-diaminopropane <=> PPi + AMP + H+ + N5-2,4-diaminobutanoate-N1-citryl-N3-dec-2-enoyl-N3-hydroxy-1,3-diaminopropane
  unnamed reaction, rxn41590; dG'0 -7.7 +/- 0.5 kcal/mol (eQuilibrator); MetaCyc RXN-19511
CoA + kaempferol 3-O-(6"-O-feruloyl)-glucoside => Feruloyl-CoA + Kaempferol 3-O-glucoside
  kaempferol 3-glucoside 6"-O-feruloyltransferase, rxn41592; dG'0 1.4 +/- 0.6 kcal/mol (eQuilibrator); MetaCyc RXN-13951
S-Adenosyl-L-methionine + 7-O-methylmyricetin <=> S-Adenosyl-homocysteine + H+ + 3,7-dimethylmyricetin
  7-O-methylmyricetin 3-O-methyltransferase, rxn41593; MetaCyc RXN-13925
O2 + 4MOP => CO2 + 3-hydroxy-3-methylbutanoate
  unnamed reaction, rxn41595; dG'0 -109.7 +/- 1.1 kcal/mol (Group contribution); MetaCyc RXN-13640
O2 + 22alpha-Hydroxy-campesterol + Reduced flavin <=> H2O + H+ + Flavin + (22R,23R)-22,23-Dihydroxycampesterol
  unnamed reaction, rxn41596; MetaCyc RXN-11529
NADPH + H+ + 7,8-dihydroberberine => NADP + (R)-Canadine
  unnamed reaction, rxn41597; MetaCyc RXN-15641
Pyrimidodiazepine + 7,8-dihydropterin <=> H2O + drosopterin
  unnamed reaction, rxn41599; MetaCyc RXN-15262
H+ + Acceptor + 5'-hydroxy-rot-2'-enonate <=> 3'-hydroxyrotenone + Donor-H2
  unnamed reaction, rxn41601; MetaCyc RXN-9064; not balanced as written (CPDFORMERROR)
NADP + Dihydrolipoate <=> NADPH + H+ + (R)-Lipoic acid
  unnamed reaction, rxn41602; dG'0 0.2 +/- 1.6 kcal/mol (dGPredictor); MetaCyc RXN-18328
Chondroitin-sulfates <=> Sulfate + Glucuronate + N-Acetyl-beta-D-galactosamine
  unnamed reaction, rxn41604; MetaCyc RXN-14886; not balanced as written (MI:H:6/O:-1/R:-2/S:-1)
O2 + 2-Oxoglutarate + Ferulate => CO2 + Succinate + (E)-6'-hydroxyferulate
  unnamed reaction, rxn41605; MetaCyc RXN-14071
H2O + S-bimane-L-cysteinylglycine <=> Glycine + [Cys]-S-bimane
  unnamed reaction, rxn41606; dG'0 -2.4 +/- 0.6 kcal/mol (eQuilibrator); MetaCyc RXN-19581
O2 + cis-9,10-Epoxystearic acid + Reduced flavin <=> H2O + H+ + Flavin + 9,10-Epoxy-18-hydroxystearate
  unnamed reaction, rxn41607; MetaCyc RXN-9805
Phosphate + Celloheptaose <=> Glucose-1-phosphate + Maltohexaose
  unnamed reaction, rxn41610; dG'0 0.7 +/- 0.5 kcal/mol (eQuilibrator); MetaCyc RXN-14286
PPi + (L-firefly luciferyl)adenylate => ATP + H+ + (4R)-2-(6-hydroxy-1,3-benzothiazol-2-yl)-4,5-dihydro-1,3-thiazole-4-carboxylate
  unnamed reaction, rxn41612; MetaCyc RXN-18841
O2 + Reduced flavin + ent-cassa-12,15-dien-2beta-ol <=> H2O + H+ + Flavin + 2alpha-hydroxy-ent-cassadiene
  unnamed reaction, rxn41614; MetaCyc RXN-18945
O2 + Reduced flavin + 2-amino-3-{[cyano(1H-indol-3-yl)methyl]sulfanyl}propanoic acid <=> 2 H2O + 2 H+ + HCN + Flavin + 2-(indole-3-yl)-4,5-dihydro-1,3-thiazole-4-carboxylic acid
  unnamed reaction, rxn41616; MetaCyc RXN-11666
trans-neoxanthin + Donor-H2 <=> Acceptor + 7,8-dihydro-neoxanthin
  unnamed reaction, rxn41617; MetaCyc RXN-19203; not balanced as written (CPDFORMERROR)
H2O + Man9GlcNAc2-proteins <=> beta-D-Mannose + Man8GlcNAc2-protein-A123B23
  unnamed reaction, rxn41618; MetaCyc RXN-18923
H2O + all-E-geranylfarnesol => 17(E)-cheilanthenediol
  unnamed reaction, rxn41619; MetaCyc RXN-15758
L-Glutamate + GDP-4-dehydro-D-rhamnose => H2O + 2-Oxoglutarate + H+ + 2-GDP-[(2S,3S,6R)-5-amino-6-methyl-3,6-dihydro-2H-pyran-3-ol]
  unnamed reaction, rxn41620; MetaCyc RXN-8954; Rhea 49492, 49493, 49494, 49495
O2 + H+ + Pentalen-13-al + 2 Reduced-ferredoxins <=> H2O + 1-deoxypentalenate + 2 Oxidized-ferredoxins
  unnamed reaction, rxn41624; MetaCyc RXN-12652
2 NADPH + 2 O2 + 5 H+ + 4-Hydroxybenzoate + 2 HBr => 4 H2O + 2 NADP + CO2 + 2,4-Dibromophenol
  unnamed reaction, rxn41625; MetaCyc RXN-19063; Rhea 56348, 56349, 56350, 56351
NADP + (3R)-hydroxy-(11Z,17Z)-14R-hydroxy-icosa-11,17-dienoyl-CoA <=> NADPH + H+ + 3-oxo-(11Z,17Z)-14R-hydroxy-icosa-11,17-dienoyl-CoA
  unnamed reaction, rxn41626; dG'0 6.3 +/- 0.3 kcal/mol (eQuilibrator); MetaCyc RXN-16154
ATP + CoA + 3-Methyl-Saturated-Fatty-Acids <=> PPi + AMP + 3-Methyl-Saturated-Fatty-Acyl-CoA
  3-methyl-branched fatty acyl-CoA ligase, rxn41627; MetaCyc RXN66-469
S-Adenosyl-L-methionine + noraucuparin <=> S-Adenosyl-homocysteine + H+ + Aucuparin
  unnamed reaction, rxn41629; MetaCyc RXN-17183
H2O + D-Glucosamine phosphate => Phosphate + GLUM
  unnamed reaction, rxn41630; MetaCyc RXN-17745
H2O + Man7GlcNAc2-protein-A123B1 <=> beta-D-Mannose + Man6GlcNAc2-protein-A123
  unnamed reaction, rxn41631; MetaCyc RXN-18929
(E)-4-(2-isocyanovinyl)phenol + UDP-4-acetamido-4,6-dideoxy-alpha-L-galactose <=> UDP + H+ + N-[(2S,3S,4R,5S,6R)-4,5-dihydroxy-6-{4-[(E)-2-isocyanoethenyl]phenoxy}-2-methyloxan-3-yl]acetamide
  unnamed reaction, rxn41632; MetaCyc RXN-19293
H2O + O2 + FADH2 + 2,3,5-trichloro-6-hydroxypyridine => FAD + 3 H+ + 3 Cl- + 3,6-dihydroxypyridine-2,5-dione
  unnamed reaction, rxn41633; MetaCyc RXN-15569
O2 + 2 H+ + 2 FERROCYTOCHROME-B5 + (9E)-dodecenoyl-CoA <=> 2 H2O + 2 FERRICYTOCHROME-B5 + (8E,10E)-dodeca-8,10-dienoyl-CoA
  unnamed reaction, rxn41634; MetaCyc RXN-16542
H+ + Stearoyl-[acyl-carrier protein] + 1-octadecanoyl-sn-glycerol 3-phosphate <=> ACP + distearoyl phosphatidate
  unnamed reaction, rxn41635; MetaCyc RXN-16076; not balanced as written (CI:-1)
L-Ascorbate + 2 Cytochromes-C-Oxidized <=> H+ + 2 Cytochromes-C-Reduced
  unnamed reaction, rxn41636; MetaCyc RXN-12876; not balanced as written (MI:C:-6/H:-6/O:-6)
S-Adenosyl-L-methionine + 3,7-dimethylmyricetin <=> S-Adenosyl-homocysteine + 3,7,3'-trimethylmyricetin
  3,7-dimethylmyricetin 3'-O-methyltransferase, rxn41642; MetaCyc RXN-13922
NADPH + O2 + H+ + 1-methyl-1-propanol => 2 H2O + NADP + 1-buten-3-ol
  unnamed reaction, rxn41646; MetaCyc RXN-17621
CO2 + (2E)-3-{4-hydroxy-3-[(E)-2-(4-hydroxy-3-methoxyphenyl)ethenyl]-5-methoxyphenyl}prop-2-enoate => H+ + (-)-DCA-CC
  unnamed reaction, rxn41647; MetaCyc RXN-15821
NADPH + O2 + H+ + Chrysin => H2O + NADP + Baicalein
  chrysin 6-hydroxylase, rxn41649; MetaCyc RXN-14237
O2 + 22alpha-Hydroxy-campest-4-en-3-one + Reduced flavin <=> H2O + H+ + Flavin + (22R,23R)-22,23-Dihydroxy-campest-4-en-3-one
  unnamed reaction, rxn41650; MetaCyc RXN-11530
5-aminolevulinyl-CoA => CoA + H+ + 2-amino-3-hydroxycyclopent-2-enone
  unnamed reaction, rxn41652; MetaCyc RXN-15716
Glucarate + 1-O-Sinapoyl-beta-D-glucose <=> D-Glucose + O-Sinapoylglucarate
  sinapoyl glucose:glucarate sinapoyltransferase, rxn41656; dG'0 -0.6 +/- 0.6 kcal/mol (eQuilibrator); MetaCyc RXN-15361
O2 + Germacrene A acid + Reduced flavin <=> H2O + H+ + Flavin + 6alpha-germacrene A acid
  unnamed reaction, rxn41657; MetaCyc RXN-15458
H2O + NAD + 2-Me-Branched-234-Sat-FALD <=> NADH + 2 H+ + 2-Me-Branched-234-Sat-FA
  fatty aldehyde dehydrogenase, rxn41658; MetaCyc RXN66-472
2-(2,4-dihydroxy-6-methylbenzoyl)benzene-1,3,5-triol => H2O + 2 H+ + Norlichexanthone
  unnamed reaction, rxn41659; MetaCyc RXN-16533
O2 + FMNH2 + Dibenzothiophene => H2O + FMN + DBTO
  unnamed reaction, rxn41663; MetaCyc RXN-621; Rhea 49076, 49077, 49078, 49079
CPD-19941 <=> H2O + CPD-19943
  unnamed reaction, rxn41664; MetaCyc RXN-18653
O2 + (+)-Germacrene A + Reduced flavin <=> H2O + H+ + Flavin + Germacra-1(10),4,11(13)-trien-12-ol
  unnamed reaction, rxn41665; MetaCyc RXN-8962
ATP + Ecdysteroids <=> ADP + Ecdysteroids-22P
  unnamed reaction, rxn41666; MetaCyc RXN-14733
H2O + 2 S-Adenosyl-L-methionine + CPD-18867 <=> 2 L-Methionine + 2 H+ + 2 5'-Deoxyadenosine + Chlorophyllide-e
  unnamed reaction, rxn41667; MetaCyc RXN-18413
O2 + Ecdysone + Reduced flavin <=> H2O + H+ + 20-Hydroxyecdysone + Flavin
  unnamed reaction, rxn41669; MetaCyc RXN-18800
H+ + H2S => MTTL + CoM
  unnamed reaction, rxn41672; MetaCyc RXN-13229; not balanced as written (MI:C:-3/H:-7/O:-3/S:-2|CI:1)
H2O + Naringin <=> beta-L-Rhamnose + Prunin
  unnamed reaction, rxn41673; dG'0 -3.1 +/- 0.5 kcal/mol (eQuilibrator); MetaCyc RXN-16248
Malonyl-acyl-carrierprotein- + a cis-delta7-C26:1-[acp] <=> CO2 + ACP + a cis-delta9-3-oxo-C28:1-[acp]
  cis-delta9-3-oxo-C28:1-[acyl-carrier protein] synthase, rxn41675; MetaCyc RXN1G-218
L-Amino-Acids + (S)-3-acetyloctanal <=> H2O + H+ + 2-Oxo acid + 2-methyl-3-pentyl-4,5-dihydro-3H-pyrrole
  unnamed reaction, rxn41676; MetaCyc RXN-15778
NADP + Coclaurine <=> NADPH + H+ + (4'R)-11'-hydroxy-10'-methoxy-5'-azaspiro[cyclohexane-1,2'-tricyclo[6.3.1.04,12]dodecane]-'(12'),2,5,8',10'-pentaen-4-one
  unnamed reaction, rxn41679; MetaCyc RXN-19231
O2 + dihydrosorgoleone => H2O + H+ + 2-hydroxy-5-methoxy-3-[(Z,Z)-8',11',14'-pentadecatriene]-p-benzoquinone
  unnamed reaction, rxn41680; MetaCyc RXN-9621
H+ + Molybdopterin + Molybdoenzyme molybdenum cofactor => H2O + bis(molybdenum cofactor)
  unnamed reaction, rxn41683; MetaCyc RXN-16457
UDP-glucose + TETRA-H-BIOPTERIN <=> UDP + H+ + tetrahydrobiopterin-glucoside
  unnamed reaction, rxn41684; dG'0 -0.7 +/- 0.7 kcal/mol (eQuilibrator); MetaCyc RXN490-3608
Palmitoleoyl-ACPs + (Z)-11-octadecenoic acylglycerol 3-phosphate <=> ACP + 1-(11Z-octadecenoyl)-2-(9Z-hexadecenoyl)-sn-glycerol-3-phosphate
  unnamed reaction, rxn41685; MetaCyc RXN-17013
NADPH + O2 + H+ + Jasmonate => H2O + NADP + trans-11-hydroxyjasmonate
  unnamed reaction, rxn41687; MetaCyc RXN-10452
N,N'-diacetylbacillosaminyl-alpha1-diphospho-di-trans,octa-cis-undecaprenol + UDP-D-galactopyranose <=> UDP + H+ + galactosaminyl-alpha1,3-N,N'-diacetylbacillosaminyl-alpha1-diphospho-di-trans,octa-cis-undecaprenol
  unnamed reaction, rxn41688; dG'0 -0.2 +/- 0.6 kcal/mol (eQuilibrator); MetaCyc RXN-13314
NAD-P-OR-NOP + UDP-N-acetyl-alpha-D-fucosamine <=> H+ + UDP-2-acetamido-2,6-dideoxy-alpha-D-xylo-4-hexulose + NADH-P-OR-NOP
  unnamed reaction, rxn41689; MetaCyc RXN-14769
O2 + 2-Oxoglutarate + desacetoxyvindorosine => CO2 + Succinate + deacetylvindorosine
  unnamed reaction, rxn41690; MetaCyc RXN-18623
beta-D-Fructose 1,6-bisphosphate => Phosphate + 1-deoxy-2,3-hexodiulose-6-phosphate
  unnamed reaction, rxn41693; dG'0 -10.1 +/- 0.5 kcal/mol (eQuilibrator); MetaCyc RXN-18820
O2 + DHICA + Donor-H2 <=> 2 H2O + 5,6-Indolequinone-2-carboxylic acid + Acceptor
  unnamed reaction, rxn41694; MetaCyc RXN-11406; not balanced as written (CPDFORMERROR)
ATP + 2-Aminoisobutyric acid + ACP <=> PPi + AMP + CPD-17882
  unnamed reaction, rxn41697; MetaCyc RXN-16584; not balanced as written (MI:C:3/H:4/N:1/O:1/R:1|CI:2)
S-Adenosyl-L-methionine + 2-Methyl-6-phytylquinol => S-Adenosyl-homocysteine + H+
  unnamed reaction, rxn41701; MetaCyc RXN-2542; not balanced as written (MI:C:-28/H:-48/O:-2)
S-Adenosyl-L-methionine + ORNITHINE-LIPIDS <=> S-Adenosyl-homocysteine + H+ + N-Methyl-Ornithine-Lipid
  unnamed reaction, rxn41702; MetaCyc RXN-18674
Oxaloacetate + 2 H+ + 2 e- <=> L-Malate
  unnamed reaction, rxn41703; MetaCyc RXN-16329; not balanced as written (MI:R:-2|CI:-2)
ATP + L-Isoleucine + 3-{[(2E)-4-amino-4-oxobut-2-enoyl]amino}-L-alanine <=> ADP + Phosphate + H+ + N-[(2S)-3-{[(2E)-4-amino-4-oxobut-2-enoyl]amino}-2-methylpropanoyl]-L-isoleucine
  unnamed reaction, rxn41705; MetaCyc RXN-16292; Rhea 44348, 44349, 44350, 44351
L-Cysteine-Desulfurases + 5-carboxy-1-(5-O-phospho-beta-D-ribofuranosyl)pyridin-1-ium-3-carbonyl adenylate <=> AMP + H+ + CPD-20511
  unnamed reaction, rxn41707; MetaCyc RXN-19044
H2O + 2-(phosphinatomethylidene)butanedioate <=> phosphinomethylisomalate
  unnamed reaction, rxn41711; MetaCyc RXN-17528; Rhea 49512, 49513, 49514, 49515
2-pyrazoline + Acceptor <=> Pyrazole + Donor-H2
  unnamed reaction, rxn41712; MetaCyc RXN-7441; not balanced as written (CPDFORMERROR)
L-Histidine + Riboflavin + Acceptor <=> 8alpha-(N(3)-histidyl)riboflavin + Donor-H2
  unnamed reaction, rxn41713; MetaCyc RXN-16419; not balanced as written (CPDFORMERROR)
NADH + O2 + H+ + 3,4-DNT => NAD + Nitrite + 4-methyl-6-nitrocatechol
  unnamed reaction, rxn41714; MetaCyc RXN-16799; Rhea 57792, 57793, 57794, 57795
NADPH + H+ + Prephytoene diphosphate => NADP + PPi + lycopaoctaene
  unnamed reaction, rxn41715; MetaCyc RXN-19159; Rhea 58180, 58181, 58182, 58183
7 NADPH + 15 H+ + 2 Malonyl-CoA + Ethylmalonyl-CoA => 3 H2O + 7 NADP + 8 CoA + 8 CO2 + Tylactone
  unnamed reaction, rxn41716; MetaCyc RXN-15064; not balanced as written (MI:C:125/H:175/N:35/O:95/P:15/S:5|CI:-25)
Succinate + ETR-Quinones <=> Fumarate + ETR-Quinols
  unnamed reaction, rxn41717; MetaCyc RXN-14970, RXN-14971
O2 + Reduced flavin + betulin aldehyde <=> H2O + 2 H+ + Betulinic acid + Flavin
  unnamed reaction, rxn41719; MetaCyc RXN-13499
O2 + Reduced flavin + 12,13-epoxytrichothec-9-ene <=> H2O + H+ + Flavin + 12,13-epoxy-trichothec-9-en-4beta-ol
  unnamed reaction, rxn41721; MetaCyc RXN-17057
Harmalol + Acceptor <=> harmol + Donor-H2
  unnamed reaction, rxn41723; MetaCyc RXN-9319; not balanced as written (CPDFORMERROR)
O2 + Reduced flavin + 2-(hydroxyamino)-3-methylpentanoate <=> H2O + H+ + Flavin + N,N-dihydroxy-L-isoleucine
  CYP79D3, rxn41726; MetaCyc RXN-9638
O2 + Reduced flavin + 4,4-dimethyl-14alpha-formyl-5alpha-cholesta-8,24-dien-3beta-ol <=> H2O + Formate + 2 H+ + 4,4-Dimethyl-5alpha-cholesta-8,14,24-trien-3beta-ol + Flavin
  14-oxolanosterol deformylase, rxn41727; MetaCyc RXN66-305
ATP + beta-Tyrosine + ACP <=> PPi + AMP + SgcC2-beta-tyrosine
  unnamed reaction, rxn41728; MetaCyc RXN-15396; not balanced as written (MI:C:3/H:4/N:1/O:1/R:1|CI:2)
O2 + Reduced flavin + (3alpha,14alpha)-3-hydroxy-14-methyl-13-vinylpodocarp-12-en-11-one <=> H2O + H+ + Flavin + (2alpha,3alpha,14alpha)-2,3-dihydroxy-14-methyl-13-vinylpodocarp-12-en-11-one
  unnamed reaction, rxn41733; MetaCyc RXN-15433
H2O + CPD-19475 <=> L-Serylglycine + n-methylthioalkylhydroximate
  unnamed reaction, rxn41734; MetaCyc RXN-18177
Acceptor + C86-cis-keto-mycolate-pks13 <=> Donor-H2
  3-oxo-C86-cis-keto-mycolate-reductase, rxn41735; MetaCyc RXN1G-1529; not balanced as written (CPDFORMERROR)
H+ + NADH-P-OR-NOP + 3-oxo-dihomo gamma-linolenoyl-CoA <=> NAD-P-OR-NOP + 3-hydroxy-dihomo gamma-linolenoyl-CoA
  unnamed reaction, rxn41736; MetaCyc RXN-12968
2 Emodin <=> 2 H2O + 2 H+ + Hypericin
  unnamed reaction, rxn41737; MetaCyc RXN-13546
S-Adenosyl-L-methionine + CPD-18866 <=> S-Adenosyl-homocysteine + H+ + CPD-18867
  unnamed reaction, rxn41738; MetaCyc RXN-17449
O2 + Reduced flavin + isotrichodermin <=> H2O + H+ + Flavin + 15-O-deacetylcalonectrin
  unnamed reaction, rxn41739; MetaCyc RXN-17036
H2O + Isopentenyl adenosine + Acceptor <=> trans-Zeatin riboside + Donor-H2
  unnamed reaction, rxn41741; MetaCyc RXN-4316; not balanced as written (CPDFORMERROR)